Reaction: 2 PMF (MNXM01) [side 1] + L-aspartate (MNXM1364497) [side 1] = 2 PMF (MNXM01) [side 2] + L-aspartate (MNXM1364497) [side 2]
Mass and charge balanced. Transport between compartments.
Compounds:
- PMF (MNXM01; mnx:PMF), H, charge 1, SMILES [H+]
- L-aspartate (MNXM1364497; chebi:29991), C4H6NO4, charge -1, SMILES [NH3+][C@@H](CC(=O)[O-])C(=O)[O-]

The same reaction in each source database:
- BiGG: L-Aspartate [cytosol] + 2 H+ [cytosol] = L-Aspartate [extracellular] + 2 H+ [extracellular]
- BiGG: L-Aspartate [cytosol] + 2 H+ [cytosol] = L-Aspartate [periplasm] + 2 H+ [periplasm]
- MetaCyc: 2 H+ [outside] + L-aspartate [outside] <=> 2 H+ [inside] + L-aspartate [inside]
- Rhea: L-aspartate(in) + 2 H(+)(in) = L-aspartate(out) + 2 H(+)(out)
- ModelSEED: L-Aspartate [outside] + 2 H+ [outside] = L-Aspartate [inside] + 2 H+ [inside]
- VMH: 2 h [extracellular] + L-aspartate [extracellular] => 2 h [cytosol] + L-aspartate [cytosol]
- VMH: 2 h [periplasm] + L-aspartate [periplasm] => 2 h [cytosol] + L-aspartate [cytosol]

Names: Aspartate transport via proton symport (2 H); Aspartate transport via proton symport (2 H) (periplasm); aspartate:proton symport; TRANS-RXN-122A.cp; ASPt2_2

Source identifiers: BiGG ASPt2_2, BiGG ASPt2_2pp, MetaCyc TRANS-RXN-122A, Rhea 29287, ModelSEED rxn08169, ModelSEED rxn10151, VMH ASPt2_2, VMH ASPt2_2i, VMH ASPt2_2ipp, VMH ASPt2_2pp
MetaNetX MNXR96104
